# LY2784544
Type: chemical
Organism: Homo sapiens
Identifier: CID:46213929

Targets:
LY2784544 (chemical) down-regulates JAK2 by chemical inhibition. Other